Reaction: phaeophytin b + H2O = pheide b + phytol
Not balanced or not checked.
Compounds:
- phaeophytin b (MNXM1108361; seedM:cpd23988), C55H70N4O6, charge 0, SMILES C=CC1=C(C)C2=N/C1=C\C1=N/C(=C\C3=C(C)C4=C(N3)C(=C(C(=O)OC)C4=O)C3=N/C(=C\2)[C@@H](C)[C@@H]3CCC(=O)OC/C=C(\C)CCC[C@H](C)CCC[C@H](C)CCCC(C)C)C(CC)=C1C=O
- H2O (WATER; mnx:WATER), H2O, charge 0, SMILES [H]O[H]
- pheide b (MNXM1368747; seedM:cpd24702), C35H34N4O6, charge 0, SMILES C=CC1=C2/C=C3\N/C(=C\C4=C(C)C5=C(N4)C(=C(C(=O)OC)C5=O)C4=[NH+]/C(=C\C(=C1C)N2)[C@@H](C)[C@@H]4CCC(=O)[O-])C(CC)=C3C=O
- phytol (MNXM2712; chebi:17327), C20H40O, charge 0, SMILES C/C(=C\CO)CCC[C@H](C)CCC[C@H](C)CCCC(C)C

The same reaction in each source database:
- ModelSEED: H2O + H+ + phaeophytin b = Phytol + pheide b

Names: RXN-12686.c; RXN-12686.d; chlorophyllase
EC numbers: 3.1.1.14 (chlorophyllase)
Source identifiers: ModelSEED rxn23102, ModelSEED rxn23103
MetaNetX MNXR192548
